Reaction: L-leucine (MNXM1106761) + 2-oxoglutarate (MNXM1368744) = 4-methyl-2-oxopentanoate (MNXM404) + L-glutamate (MNXM741173)
Mass and charge balanced.

The same reaction in each source database:
- BiGG: 4-Methyl-2-oxopentanoate + L-Glutamate = 2-Oxoglutarate + L-Leucine
- BiGG: 2-Oxoglutarate + L-Leucine = 4-Methyl-2-oxopentanoate + L-Glutamate
- KEGG: L-Leucine + 2-Oxoglutarate <=> 4-Methyl-2-oxopentanoate + L-Glutamate
- MetaCyc: L-leucine + 2-oxoglutarate <=> L-glutamate + 4-methyl-2-oxopentanoate
- Rhea: L-leucine + 2-oxoglutarate = 4-methyl-2-oxopentanoate + L-glutamate
- SABIO-RK: L-Leucine + 2-Oxoglutarate = L-Glutamate + 4-Methyl-2-oxopentanoate
- ModelSEED: 2-Oxoglutarate + L-Leucine = L-Glutamate + 4MOP
- VMH: 2-Oxoglutarate + L-leucine => L-glutamate + 4-methyl-2-oxopentanoate

Names: Branched-chain-amino-acid transaminase, glutamate forming, chloroplast; Leucine transaminase; Leucine transaminase (irreversible); Leucine transaminase mitochondrial; L-leucine:2-oxoglutarate aminotransferase; L-Leucine:2-oxoglutarate aminotransferase; Branched-chain-amino-acid aminotransferase; L-branched chain amino acid aminotransferase; R01090; Transaminase B; branched-chain amino acid aminotransferase; branched-chain amino acid-glutamate transaminase; branched-chain aminotransferase; branched-chain-amino-acid transaminase; branched-chain-amino-acid:2-oxoglutarate aminotransferase; glutamate-branched-chain amino acid transaminase; leucine aminotransferase; leucine transaminase; leucine transaminase (irreversible); leucinetransaminase; transaminase B; BRANCHED-CHAINAMINOTRANSFERLEU-RXN.m; BRANCHED-CHAINAMINOTRANSFERLEU-RXN.d; BRANCHED-CHAINAMINOTRANSFERLEU-RXN.e; aspartate transaminase; aromatic-amino-acid transaminase; 2-aminohexanoate transaminase; methionine transaminase
EC numbers: 2.6.1.1 (aspartate transaminase); 2.6.1.42 (branched-chain-amino-acid transaminase); 2.6.1.57 (aromatic-amino-acid transaminase); 2.6.1.6 (leucine transaminase); 2.6.1.67 (2-aminohexanoate transaminase); 2.6.1.88 (methionine transaminase)
Source identifiers: BiGG BCTA_glu_h, BiGG LEUTA, BiGG LEUTAi, BiGG LEUTAm, KEGG R01090, MetaCyc BRANCHED-CHAINAMINOTRANSFERLEU-RXN, Rhea 18321, SABIO-RK 1352, ModelSEED rxn00806, ModelSEED rxn19241, ModelSEED rxn27738, ModelSEED rxn38054, VMH LEUTA, VMH LEUTAm
MetaNetX MNXR192685
